Role of Tob in T-cell activation (PW101965)

Organism: Homo sapiens
Category: Disease

Summary:
Tob, a member of an anti-proliferative gene family, is highly expressed in anergic T cell clones. Tob is also expressed in unstimulated peripheral blood T lymphocytes and down-regulated during activation. Forced expression of Tob inhibits T cell proliferation and transcription of cytokines and cyclins. In contrast, suppression of Tob with an antisense oligonucleotide augments CD3-mediated responses and abrogates the requirement of costimulation for maximal proliferation and cytokine secretion. Tob associated with Smad2 and Smad4 and enhances Smad DNA-binding. The inhibitory effect of Tob on interleukin 2 (IL-2) transcription is not mediated by blockade of NFAT, AP-1 or NF-kappaB transactivation but by enhancement of Smad binding on the -105 negative regulatory element of the IL-2 promoter. Thus, T cell quiescence is an actively maintained phenotype that must be suppressed for T cell activation to occur.

Proteins:
T-cell surface glycoprotein CD3 delta chain (CD3D, P04234); T-cell surface glycoprotein CD3 epsilon chain (CD3E, P07766); T-cell surface glycoprotein CD3 gamma chain (CD3G, P09693); T-cell surface glycoprotein CD3 zeta chain (CD247, P20963); Interleukin-2 receptor subunit alpha (IL2RA, P01589); T-cell-specific surface glycoprotein CD28 (CD28, P10747); Protein Tob1 (TOB1, P50616); Protein Tob2 (TOB2, Q14106); Mothers against decapentaplegic homolog 4 (SMAD4, Q13485); Interleukin-2 (IL2, P60568); Interleukin-4 (IL4, P05112); Interferon gamma (IFNG, P01579); Mothers against decapentaplegic homolog 3 (SMAD3, P84022); Transforming growth factor beta-1 (TGFB1, P01137); Transforming growth factor beta-2 (TGFB2, P61812); Transforming growth factor beta-3 (TGFB3, P10600); TGF-beta receptor type-1 (TGFBR1, P36897); TGF-beta receptor type-2 (TGFBR2, P37173); Transforming growth factor beta receptor type 3 (TGFBR3, Q03167)

Compounds and other labels in the diagram:
Phosphate; TCR-CD3 Complex; Translocates

References:
PMID 11694881, PMID 12151396